Caption: This figure presents the link between glycolysis, TCA cycle and glutamine metabolism. Glutamine is transported into cells via ASCT2/SLC1A5, and leucine activates mTORC1 for cell growth, which is inhibited by Torin1. Glutamine is partly used for amino acid/protein synthesis, partly into the mitochondria via GDH to participate in the tricarboxylic acid cycle, which is regulated by HIF-1α and Sirt4. In glycolysis, glucose undergoes a series of enzymatic reactions to form pyruvate, which can enter the tricarboxylic acid cycle, and its product, citric acid, is used in lipid and amino acid synthesis, etc. It can also participate in the hexosamine biosynthetic pathway. Created in https://BioRender.com
Paper: Reprogramming of glucose metabolism in pancreatic cancer: mechanisms, implications, and therapeutic perspectives. Yan Zhang, et al. Front Immunol. 2025;16(NA). PMC12234474, F1
Pathway figure: This figure presents the link between glycolysis, TCA cycle and glutamine metabolism
